BAFF-induced activation of NFKB signaling and increased expression of proinflammatory cytokines as procachectic mediators
B-Cell Activating Factor as a Cancer Biomarker and Its Implications in Cancer-Related Cachexia. Michal Rihacek, et al. Biomed Res Int. 2015;2015:792187. PMC4538579, F1

BAFF-induced activation of NF-κB signaling and increased expression of proinflammatory cytokines as procachectic mediators. BAFF interacts with three receptors from the TNF ligand/receptor superfamily, BAFF-R, TACI, and (with lower affinity) BCMA []. Upon activation, BCMA signal transduction goes through TNF receptor associated factors (TRAFs) 5 and 6 [], whereas TACI signals through TRAF2, TRAF5, and TRAF6 []. TRAF2 and TRAF5 activate IκB kinase (IKK) via TAK-1 kinase (the canonical NF-κB pathway) []. Follow-up phosphorylation of NF-κB inhibitor alpha (IκBα) induces ubiquitination of IκBα and its proteasome degradation []. In this way, IκBα is released from the phosphorylated heterodimer p50-p65, and p50-p65 then migrates to the nucleus []. BAFF-R signaling starts with TRAF2 and TRAF3 degradation and accumulation of NF-κB inducing kinase (NIK) []. In this noncanonical NF-κB pathway, NIK phosphorylates inhibitor of NF-κB kinase alpha (IKKα) []. IKKα then induces cleavage of p100 protein in the p100-RelB complex into a p52-RelB complex which acts as a modulator of nuclear gene transcription []. Both canonical and noncanonical NF-κB pathways regulate the expression of genes encoding IL-1β [, ], IL-2 [], IL-6 [, ], and TNF-α []. Proinflammatory cytokines participate in manifestation of cancer cachexia symptoms such as insulin resistance [], fever [], inflammation [], and muscle [–] and fat tissue wasting [, , ].

Text mining of the figure suggests these Homo sapiens genes: RELB, TRAF2, TRAF3, TRAF6, TRAF5, IL16
